Pathway figure: Novel functions of viral anti-apoptotic factors
Paper: Novel functions of viral anti-apoptotic factors. Chengyu Liang, et al. Nat Rev Microbiol. ;13(1):7-12. PMC4420620, F1
Possible Homo sapiens genes, matched automatically to the figure's text: UVRAG, ATG7, ATG3

Caption: Autophagy proceeds through a series of steps, which include induction, phagophore nucleation, elongation and fusion of the autophagosome with the lysosome for degradation of the sequestered cargoes. Mammalian target of rapamycin complex 1 (mTORC1) is a negative regulator of autophagy that, under nutrient-rich conditions, prevents the assembly and the activation of the autophagy-initiating ULK complex (which comprises ULK1, ATG13 and FIP200) (step 1). mTORC1 is inactivated in response to various stimuli (for example, starvation) and autophagy is induced. Viral G protein-coupled receptor (vGPCR), K1 and viral interleukin-6 (vIL-6) of Kaposi's sarcoma-associated herpesvirus (KSHV) promote the constitutive activation of mTORC1, which may suppress autophagy in infected cells. Phagophore nucleation is driven by the class III phosphoinositol 3-kinase complex (PI3KC3), which includes Beclin1 (step 2). The activity of this lipid kinase complex is inhibited by the anti-apoptotic viral B cell lymphoma 2 (vBCL-2) of gammaherpesviruses, which strongly sequesters Beclin1 to suppress phagophore nucleation. Growth and closure of the autophagosome membrane involve the conjugation of the autophagy marker LC3 to phosphatidylethanolamine in the membrane, which is sequentially processed by ATG4, ATG7 and ATG3 (step 3). KSHV FLICE-like inhibitory protein (vFLIP) competes with LC3 for binding to ATG3 to inhibit expansion of the autophagosome. The fusion of the autophagosome with the lysosome to form a single membrane-bound auto-lysosome signifies the maturation stage of the autophagy pathway (step 4). Consequently, the encapsulated contents, together with the inner membrane of the autophagosome, undergo breakdown by lysosomal hydrolases. Maturation is negatively regulated by the host Rubicon complex, which comprises Rubicon, UVRAG (UV irradiation resistance-associated protein), Beclin1 and other members of the PI3KC3 complex. KSHV viral inhibitor of apoptosis (vIAP) forms a complex with Rubicon and enhances Rubicon-mediated inhibition of autophagosome maturation.
